Organism: Homo sapiens
Source: DIANA-TarBase

Experimentally supported targets (89):
MAP1B, ASPM, MLLT6, CTSC, HECTD4, NUAK2, CLTC, APP, ETS2, LIF, NOTCH2, HTT, SERBP1, MBD4, C1QTNF1, STC1, NUFIP2, DCBLD2, ZFP91, VPS26A, THY1, SON, USP19, FOSL2, CDH11,
HSP90AA1, WSB1, IL6ST, ACTR3, GFPT1, LMNA, SLC4A7, TPI1, PHF3, LARP4, EMP1, SQSTM1, PFKM, GREM1, NCOA3, AFF4, DCN, RBM14, ZBTB38, NTN4, C1orf198, USP22, SMG1, RMND5A, SBF2,
CDS2, NFIL3, GNPDA1, P4HB, SECISBP2L, MRFAP1, TET3, DBNL, PHF14, TIMP2, NIBAN2, CRIM1, CNOT12, SHMT2, MYADM, SPRED1, ARF4, PPP2R1A, ZFR, RAP1B, CCNB2, IL24, CTSA, PRKDC, EFR3A,
ITGAV, MARCHF6, MAT2B, TRIM44, CGAS, PXN, PANK4, PPP3R1, MATR3, AMMECR1L, SBNO1, YTHDF3, HSPG2, HNRNPL

microRNA: hsa-miR-298
